# N-(sulfonatooxy)alkenimidothioic acid sulfate-lyase (epithionitrile-forming)
EC 4.8.1.6
Class: Lyases > Nitrogen-oxygen lyases > Hydro-lyases
Systematic name: N-(sulfonatooxy)alkenimidothioic acid sulfate-lyase (epithionitrile-forming)
Also called: ESP (gene name); epithionitrile-specifier protein; epithiospecifier protein

[Reaction]
N-(sulfonatooxy)alkenimidothioic acid with a terminal double bond = an epithionitrile + sulfate

[Reactions in KEGG]
N-(Sulfonatooxy)alkenimidothioic acid <=> Epithionitrile + Sulfate (R13129)
N-(Sulfonatooxy)alkanimidothioate <=> Epithionitrile + Sulfate (R13785)

[Substrates]
N-(sulfonatooxy)alkenimidothioic acid with a terminal double bond

[Products]
epithionitrile; sulfate

[Comment]
The enzyme is involved in the breakdown of glucosinolates. It acts only on aliphatic N-(sulfonatooxy)alkenimidothioic acids produced from omega-alkenyl-glucosinolates, and forms epithionitrile-containing products. cf. EC 4.8.1.5, thiohydroximate-O-sulfate sulfate/sulfur-lyase (nitrile-forming), and EC 4.8.1.7, phenyl-N-(sulfonatooxy)methanimidothioate sulfolyase.

[Orthologs]
N-(sulfonatooxy)alkenimidothioic acid sulfate-lyase (epithionitrile-forming) (ESP, K26381): Arabidopsis ESP

[History]
EC 4.8.1.6 created 2022

[References]
Lambrix V et al. The Arabidopsis epithiospecifier protein promotes the hydrolysis of glucosinolates to nitriles and influences Trichoplusia ni herbivory. Plant Cell 13:2793-807 (2001) PMID:11752388
Zabala Mde T et al. Characterisation of recombinant epithiospecifier protein and its over-expression in Arabidopsis thaliana. Phytochemistry 66:859-67 (2005) PMID:15845404
